Relations of Homo sapiens MIR5586 in Comparative Toxicogenomics Database, through Pathway Commons

MIR5586 is affected by paraquat [PMID 25314302].